Hepatic phospholipid biosynthesis pathways
Research progress, challenges and perspectives of phospholipids metabolism in the LXR-LPCAT3 signaling pathway and its relation to NAFLD (Review). Junmin Wang, et al. Int J Mol Med. 2024 Apr;53(4). PMC10903931, F1

Hepatic phospholipid biosynthesis pathways. DAG is converted into PA by DGK. TG formation is catalyzed by DGAT. Phosphatidylethanolamine is synthesized under the action of EtnK and phospholipids are produced through the activity of ChoK and CTP: phosphocholine cytidylyltransferase (CPT). PL forms phosphatidylserine under the catalysis of PSS1, which in turn is converted into phosphatidylethanolamine by PSD. Additionally, phosphatidylethanolamine can be converted back into PL via PEMT. DAG, diacylglycerol; PA, phosphatidic acid; DGK, DAG kinase; TG, triglyceride; DGAK, DAG acyltrasferase; EtnK, ethanolamine kinase; ChoK, choline kinase; CPT, choline phosphotransferase; PL, phosphatidylcholine; PSS1, phosphatidylserine synthase 1; PSD, phosphatidylserine decarboxylase; PEMT, phosphatidylethanolamine N-methyl transferase

Automatic matches of the figure's words to Homo sapiens gene names (unchecked): TG, PEMT, PSD
